Organism: Homo sapiens

Regulation collected from pathway and interaction resources:
1. Binding partners, no direction known: FHL3 [HuRI, IntAct; PMID 25416956, 32296183]; HOXA1 [HuRI, IntAct; PMID 25416956, 32296183]; KRTAP10-7 [HuRI, IntAct; PMID 25416956, 32296183]; KRTAP10-8 [HuRI, IntAct; PMID 25416956, 32296183]; KRTAP10-9 [HuRI, IntAct; PMID 25416956, 32296183]; KRTAP12-2 [HuRI, IntAct; PMID 32296183]; KRTAP5-9 [HuRI, IntAct; PMID 25416956, 32296183]; MEOX2 [HuRI, IntAct; PMID 25416956, 31515488]; TRIP13 [HuRI, IntAct; PMID 25416956, 32296183]

Intercellular roles and location: intracellular

Target: KRTAP12-1
Identifier: P59990
Protein name: Keratin-associated protein 12-1